Possible Homo sapiens genes, matched automatically to the figure's text: BRF1, MAPK8, ESR1

Caption: Schematic illustration of ERα mediating Brf1 expression and Pol III gene transcription. Ethanol enhances ERα activity through the JNK1 pathway. ERα increases Brf1 expression, which in turn regulates Pol III gene transcription to promote alcohol-induced cell transformation.
Paper: ERα mediates alcohol-induced deregulation of Pol III genes in breast cancer cells. Qingsong Zhang, et al. Carcinogenesis. 2013 Jan;34(1):28-37. PMC3534194, F7
Pathway figure: Schematic illustration of ERA mediating Brf1 expression and Pol III gene transcription
